Nutrients-mTOR-miRNA signaling in skeletal myogenesis
From Nutrient to MicroRNA: a Novel Insight into Cell Signaling Involved in Skeletal Muscle Development and Disease. Yong Zhang, et al. Int J Biol Sci. 2016;12(10):1247-1261. PMC5069446, F2

A model for nutrients-mTOR-miRNA signaling in skeletal myogenesis. MiRNA biogenesis in response to nutrient conditions regulates skeletal myogenesis via an mTORC1-MDM2-Drosha signaling. Meanwhile, mTOR controls skeletal myogenesis through miR-17-92/ENH1/Id1 regulatory axis. Besides, nutrient regulation of certain miRNA expression during skeletal myogenesis depends on two rapamycin-sensitive myogenic mTOR signaling pathways. A kinase-dependent mTOR pathway regulates myogenesis by governing the expressions of various miRNAs (miR-1, miR-133 and miR-206) through stabilizing major myogenic transcription factor MyoD. A kinase-independent mTOR signaling governs IGF-II transcription at a muscle-specific enhancer via its negative regulation of miR-125b level, and IGF-II in turn regulates skeletal myogenesis through activating the IGF-I receptor (IGF-IR) and PI3K/Akt signaling.

Text mining of the figure suggests these Homo sapiens genes: IRS1, MDM2, DROSHA, HDAC4, ID1
